Equation: a beta-D-galactosyl-(1->4)-N-acetyl-beta-D-glucosaminyl derivative + UDP-N-acetyl-alpha-D-glucosamine = an N-acetyl-beta-D-glucosaminyl-(1->3)-beta-D-galactosyl-(1->4)-N-acetyl-beta-D-glucosaminyl derivative + UDP + H(+)
Left side:
- a beta-D-galactosyl-(1->4)-N-acetyl-beta-D-glucosaminyl derivative [β-D-galactosyl-(1→4)-N-acetyl-β-D-glucosaminide]: CHEBI:133507; formula C14H24NO11R, charge 0; SMILES *O[C@@H]1O[C@H](CO)[C@@H](O[C@@H]2O[C@H](CO)[C@H](O)[C@H](O)[C@H]2O)[C@H](O)[C@H]1NC(C)=O
- UDP-N-acetyl-alpha-D-glucosamine [UDP-N-acetyl-α-D-glucosamine(2−)]: CHEBI:57705; formula C17H25N3O17P2, charge -2; SMILES CC(=O)N[C@H]1[C@@H](OP(=O)([O-])OP(=O)([O-])OC[C@H]2O[C@@H](n3ccc(=O)[nH]c3=O)[C@H](O)[C@@H]2O)O[C@H](CO)[C@@H](O)[C@@H]1O
Right side:
- an N-acetyl-beta-D-glucosaminyl-(1->3)-beta-D-galactosyl-(1->4)-N-acetyl-beta-D-glucosaminyl derivative [N-acetyl-β-D-glucosaminyl-(1→3)-β-D-galactosyl-(1→4)-N-acetyl-β-D-glucosaminide]: CHEBI:134090; formula C22H37N2O16R, charge 0; SMILES *O[C@@H]1O[C@H](CO)[C@@H](O[C@@H]2O[C@H](CO)[C@H](O)[C@H](O[C@@H]3O[C@H](CO)[C@@H](O)[C@H](O)[C@H]3NC(C)=O)[C@H]2O)[C@H](O)[C@H]1NC(C)=O
- UDP [UDP(3−)]: CHEBI:58223; formula C9H11N2O12P2, charge -3; SMILES O=c1ccn([C@@H]2O[C@H](COP(=O)([O-])OP(=O)([O-])[O-])[C@@H](O)[C@H]2O)c(=O)[nH]1
- H(+) [hydron]: CHEBI:15378; formula H, charge 1; SMILES [H+]
Reaction SMILES (left to right): *O[C@@H]1O[C@H](CO)[C@@H](O[C@@H]2O[C@H](CO)[C@H](O)[C@H](O)[C@H]2O)[C@H](O)[C@H]1NC(C)=O.CC(=O)N[C@H]1[C@@H](OP(=O)([O-])OP(=O)([O-])OC[C@H]2O[C@@H](N3C=CC(=O)NC3=O)[C@H](O)[C@@H]2O)O[C@H](CO)[C@@H](O)[C@@H]1O>>*O[C@@H]1O[C@H](CO)[C@@H](O[C@@H]2O[C@H](CO)[C@H](O)[C@H](O[C@@H]3O[C@H](CO)[C@@H](O)[C@H](O)[C@H]3NC(C)=O)[C@H]2O)[C@H](O)[C@H]1NC(C)=O.O=C1C=CN([C@@H]2O[C@H](COP(=O)([O-])OP(=O)([O-])[O-])[C@@H](O)[C@H]2O)C(=O)N1.[H+]
Status: approved, chemically balanced.
General form of 2 reaction(s):
- an N(4)-{alpha-Neu5Ac-(2->6)-beta-D-Gal-(1->4)-beta-D-GlcNAc-(1->2)-alpha-D-Man-(1->3)-[beta-D-Gal-(1->4)-beta-D-GlcNAc-(1->2)-alpha-D-Man-(1->6)]-beta-D-Man-(1->4)-beta-D-GlcNAc-(1->4)-beta-D-GlcNAc}-L-asparaginyl-[protein] + UDP-N-acetyl-alpha-D-glucosamine = an N(4)-{alpha-Neu5Ac-(2->6)-beta-D-Gal-(1->4)-beta-D-GlcNAc-(1->2)-alpha-D-Man-(1->3)-[beta-D-GlcNAc-(1->3)-beta-D-Gal-(1->4)-beta-D-GlcNAc-(1->2)-alpha-D-Man-(1->6)]-beta-D-Man-(1->4)-beta-D-GlcNAc-(1->4)-beta-D-GlcNAc}-L-asparaginyl-[protein] + UDP + H(+) (RHEA:82955)
- an N(4)-{alpha-Neu5Ac-(2->6)-beta-D-Gal-(1->4)-beta-D-GlcNAc-(1->2)-alpha-D-Man-(1->3)-[beta-D-Gal-(1->4)-beta-D-GlcNAc-(1->3)-beta-D-Gal-(1->4)-beta-D-GlcNAc-(1->2)-alpha-D-Man-(1->6)]-beta-D-Man-(1->4)-beta-D-GlcNAc-(1->4)-beta-D-GlcNAc}-L-asparaginyl-[protein] + UDP-N-acetyl-alpha-D-glucosamine = an N(4)-{alpha-Neu5Ac-(2->6)-beta-D-Gal-(1->4)-beta-D-GlcNAc-(1->2)-alpha-D-Man-(1->3)-[beta-D-GlcNAc-(1->3)-beta-D-Gal-(1->4)-beta-D-GlcNAc-(1->3)-beta-D-Gal-(1->4)-beta-D-GlcNAc-(1->2)-alpha-D-Man-(1->6)]-beta-D-Man-(1->4)-beta-D-GlcNAc-(1->4)-beta-D-GlcNAc}-L-asparaginyl-[protein] + UDP + H(+) (RHEA:82971)

Enzymes curated in Swiss-Prot (8 proteins, 2 organisms):
- Homo sapiens (Human): B3GNT8 (Q7Z7M8; experimental; PMID:15917431, PMID:18826941); B3GNT4 (Q9C0J1; experimental; PMID:11042166); B3GNT2 (Q9NY97; experimental; PMID:11042166, PMID:18826941, PMID:25279697, PMID:9892646); B3GNT3 (Q9Y2A9; experimental; PMID:11042166)
- Mus musculus (Mouse): B3gnt4 (Q1RLK6; by similarity); B3gnt3 (Q5JCS9; by similarity); B3gnt8 (Q8R3I9; experimental; PMID:18826941); B3GNT2 (Q9Z222; experimental; PMID:18826941)

Literature: PMID:11042166, PMID:6219989, PMID:3160874, PMID:25279697, PMID:9892646, PMID:11439191

Enzyme classification: EC 2.4.1.149, N-acetyllactosaminide beta-1,3-N-acetylglucosaminyltransferase
Gene Ontology function: GO:0008532 N-acetyllactosaminide beta-1,3-N-acetylglucosaminyltransferase activity
Cross-references: MetaCyc 2.4.1.149-RXN; KEGG R02789
Rhea entry RHEA:14389.
